Curated chemical-gene interactions, Comparative Toxicogenomics Database
Organism: Homo sapiens

The compound results in increased activity of protein:
- ESR1 (PMID 12558164)

The compound results in decreased expression of mRNA:
- S100A8 (PMID 38568856)

Interactions in context:
- CYP1A1 protein results in increased oxidation of the compound (PMID 7747284)
- CYP1A2 protein results in increased oxidation of the compound (PMID 7747284)
- CYP2E1 protein results in increased metabolism of the compound (PMID 7747284)
- CYP2E1 protein results in increased oxidation of the compound (PMID 7747284, 9817075)
- CYP3A4 protein results in increased oxidation of the compound (PMID 9817075)

Compound: 4-dichlorobenzene (MeSH C018511)
